androst-4-ene-3,17-dione monooxygenase
EC 1.14.99.12
Class: Oxidoreductases > Acting on paired donors, with incorporation or reduction of molecular oxygen > Miscellaneous
Systematic name: androst-4-ene-3,17-dione-hydrogen-donor:oxygen oxidoreductase (13-hydroxylating, lactonizing)
Also called: androstene-3,17-dione hydroxylase; androst-4-ene-3,17-dione 17-oxidoreductase; androst-4-ene-3,17-dione hydroxylase; androstenedione monooxygenase; 4-androstene-3,17-dione monooxygenase

## Reaction
- androstenedione + reduced acceptor + O2 = testololactone + acceptor + H2O

## Reactions in KEGG
- Androstenedione + Reduced acceptor + Oxygen <=> Testololactone + Acceptor + H2O (R01833)

## Substrates
- androstenedione; reduced acceptor; O2

## Products
- testololactone; acceptor; H2O

## Pathways
- Steroid hormone biosynthesis (map00140)

## Comment
- Has a wide specificity. A single enzyme from the ascomycete Neonectria radicicola (EC 1.14.13.54, ketosteroid monooxygenase) catalyses both this reaction and that catalysed by EC 1.14.99.4, progesterone monooxygenase.

## History
- EC 1.14.99.12 created 1972, modified 1999

## References
- PRAIRIE RL and TALALAY P. Enzymatic formation of testololactone. Biochemistry 2:203-8 (1963) PMID:13985909
